iroxanadine
Homo sapiens, Comparative Toxicogenomics Database, MeSH C469852

Interactions in context:
- iroxanadine inhibits the reaction [Oxygen deficiency results in increased activity of CASP3 protein] (PMID 15583868)
- Quercetin inhibits the reaction [iroxanadine inhibits the reaction [Oxygen deficiency results in increased activity of CASP3 protein]] (PMID 15583868)
- iroxanadine inhibits the reaction [Oxygen deficiency results in increased activity of CASP9 protein] (PMID 15583868)
- Quercetin inhibits the reaction [iroxanadine inhibits the reaction [Oxygen deficiency results in increased activity of CASP9 protein]] (PMID 15583868)
- iroxanadine promotes the reaction [Oxygen affects the expression of HSPB1 protein] (PMID 15583868)
- Quercetin inhibits the reaction [iroxanadine promotes the reaction [Oxygen affects the expression of HSPB1 protein]] (PMID 15583868)
- iroxanadine promotes the reaction [Oxygen affects the expression of HSPD1 protein] (PMID 15583868)
- Quercetin inhibits the reaction [iroxanadine promotes the reaction [Oxygen affects the expression of HSPD1 protein]] (PMID 15583868)
